Regulon: NadQ regulon
Species: Rhodospirillum rubrum ATCC 11170
Database: RegPrecise 3
Biological process: NAD biosynthesis
Regulator family: NadQ
Regulator locus tag: Rru_A2601
Regulog: NadQ - Rhodospirillales
Regulator type: Transcription factor
Regulation mode: repressor
Size: 3 genes in 1 operons
Method: comparative genomics reconstruction; positions are relative to the first gene's start codon

Regulated operons:
Operon nadA-nadB-nadC
  Site: ATTTGCTCACTTTGAGCATAA at -78 (score 6.1)
  nadA (Rru_A1434): Quinolinate synthetase (EC 4.1.99.-)
  nadB (Rru_A1433): L-aspartate oxidase (EC 1.4.3.16)
  nadC (Rru_A1432): Quinolinate phosphoribosyltransferase [decarboxylating] (EC 2.4.2.19)
